Relations of Homo sapiens SPRED1 in Comparative Toxicogenomics Database, through Pathway Commons
Pathway Commons computed the links between genes from records about chemicals. Many just mean that two genes share a chemical or a treatment in the cited papers.

SPRED1 has its expression controlled by NOG [PMID 27188386]; PIK3CA [PMID 20453058]; TGFB1 [PMID 30165855].
SPRED1 is affected by (-)-demecolcine [PMID 23649840]; 17beta-estradiol [PMID 30165855, 31614463]; 2,3,7,8-tetrachlorodibenzodioxine [PMID 20106945, 21570461, 21632981, 22298810]; 3-methylcholanthrene [PMID 20348232, 20713471]; CGP 52608 [PMID 28238834]; N(alpha)-methyl-L-tryptophan [PMID 31054353]; S-(1,2-dichlorovinyl)-L-cysteine [PMID 35811015]; Vincristine [PMID 23649840]; aflatoxin B1 [PMID 20106945, 22100608, 27153756]; benzo[a]pyrene [PMID 20064835, 20106945, 21632981, 32234424]; benzo[a]pyrene diol epoxide I [PMID 19150397]; bisphenol A [PMID 31601247, 32028606, 32145629, 33221593]; cadmium atom [PMID 35301059]; caffeine [PMID 35688186]; carbamazepine [PMID 25979313]; cisplatin [PMID 27392435]; crocidolite asbestos [PMID 17331233]; cyclosporin A [PMID 19770486, 20106945]; dorsomorphin [PMID 27188386]; doxorubicin [PMID 29803840]; endosulfan [PMID 32044604]; folic acid [PMID 21867686, 25629700]; fulvestrant [PMID 31601247]; hydrogen peroxide [PMID 20044591]; lead(0) [PMID 28903495].
SPRED1 is affected by leflunomide [PMID 28988120]; lipopolysaccharide [PMID 35811015]; melphalan [PMID 22363485]; methylmercury chloride [PMID 26272509]; paracetamol [PMID 29067470]; perfluorooctanoic acid [PMID 36326898]; phenylmercury acetate [PMID 26272509, 27188386]; sulforaphane [PMID 31838189]; sunitinib [PMID 31533062]; torcetrapib [PMID 23228038]; trichostatin A [PMID 26272509, 27188386]; tunicamycin [PMID 29453283]; valproic acid [PMID 23179753, 24383497, 25979313, 26272509, 27188386, 29154799].
SPRED1 is in a complex with AHR; RORA.